A drug

Properties
Formula: C31H46N2O8
Exact mass: 574.3254
Mol weight: 574.7055

Efficacy
Antiglaucoma

Targets
PTGFR

Pathways of the targets
Calcium signaling pathway (hsa04020)
Neuroactive ligand-receptor interaction (hsa04080)

Class
Hormonal agent
DG01961  Prostaglandin derivative
DG01960  Prostaglandin F derivative
Ophthalmic agent
DG03201  Intraocular pressure lowering agent

The drug described above: Bimatoprost grenod (USAN)
KEGG drug D12599

Classification
Anatomical Therapeutic Chemical (ATC) classification > S SENSORY ORGANS > S01 OPHTHALMOLOGICALS > S01E ANTIGLAUCOMA PREPARATIONS AND MIOTICS > S01EE Prostaglandin analogues > S01EE03 Bimatoprost
Drug groups > Hormonal agent > DG01961  Prostaglandin derivative > DG01960  Prostaglandin F derivative > DG03267  Bimatoprost
Drug groups > Ophthalmic agent > DG03201  Intraocular pressure lowering agent > DG03267  Bimatoprost
Target-based classification of drugs > G Protein-coupled receptors > Rhodopsin family > Prostaglandin > PTGFR

Comment
Treatment of glaucoma and ocular hypertension
ATC code: S01EE03
Chemical structure group: DG03267
Product (DG03267): D02724<JP/US>

Cross-references
CAS: 1194396-71-8
